Biosynthesis, transport, and roles of the coenzyme thiamine diphosphate in the model plant Arabidopsis
The importance of thiamine (vitamin B1) in plant health: From crop yield to biofortification. Teresa B. Fitzpatrick, et al. J Biol Chem. 2020 Aug 21;295(34):12002-12013. PMC7443482, F3

Biosynthesis, transport, and roles of the coenzyme thiamine diphosphate in the model plant Arabidopsis. TDP biosynthesis (black) and its roles in the plant cell (blue dashed arrows, coenzyme activity) are displayed, with currently uncharacterized aspects of the pathways shown in gray. TMP is generated from the condensation of HMP-PP and HET-P, catalyzed via TH1 in the chloroplast. HET-P is synthesized by THI1 and a NUDIX hydrolase using NAD+, glycine, and a sulfur atom from the THI1 backbone, which renders this protein inactive as a catalyst for this reaction after one cycle (*). HMP-PP is formed from aminoimidazole ribonucleotide (AIR) by THIC and the phosphorylation activity of TH1. To generate the coenzyme form, TDP, TMP is first dephosphorylated to thiamine catalyzed by TH2/PALE1 in the cytosol (or mitochondrion) or uncharacterized phosphatases (in the chloroplast or cytosol) before phosphorylation to TDP by TPK in the cytosol. TDP has many roles in the cell, including in a negative feedback loop whereby TDP regulates thiamine biosynthesis through THIC gene expression in the nucleus via a riboswitch. TDP may be transported from the cytosol into the plastid via the nucleotide cation symporter 1 (NCS1), and into the mitochondrion by thiamine phosphate carriers (TPC1 and TPC2), whereas other thiamine vitamer transporters have not yet been characterized, particularly at the chloroplast envelope (gray). Enzymes requiring TDP as a coenzyme (dashed arrows) take key positions in central metabolism; in the chloroplast, TDP is involved in carbon assimilation, acting as a coenzyme for the Calvin cycle enzyme transketolase (TK) and for the TDP-dependent enzymes 2-deoxyxylulose 5-phosphate synthase (DXPS) and acetohydroxyacid synthase (AHAS) for isoprenoid and branched-chain amino acid biosynthesis, respectively. Another TDP-dependent enzyme, pyruvate dehydrogenase (PDH), is involved in lipid biosynthesis in the chloroplast. In the cytosol, TDP-dependent enzymes include TK in the pentose phosphate pathway, important for generating NADPH and pentoses, and also pyruvate decarboxylase (PDC) involved in anaerobic respiration/fermentation. In the mitochondrion, the TDP-dependent enzyme PDH is involved in feeding carbon into the TCA cycle, and α-ketoglutarate dehydrogenase (α-KGDH) is a key enzyme that modulates flux through the TCA cycle, affecting the redox, energy, and nitrogen balance of the cell. Branched-chain oxy-acid dehydrogenase (BCOADH) is a mitochondrial TDP-dependent enzyme complex that is involved in branched-chain amino acid catabolism.

Text mining of the figure suggests these Homo sapiens genes: AIR, NCS1, PDC
